Regulon: glvR regulon
Organism: Bacillus subtilis 168
Source: SubtiWiki
transcriptional activator
Function: regulation of maltose utilization
Locus: BSU_08190

Activated targets (3):
Operon malA-glvR-malP
  - malA (BSU_08180), 6-phospho-alpha-glucosidase
  - glvR (BSU_08190), transcriptional activator
  - malP (BSU_08200), maltose-specific PTS, EIICB
